A mathematical model

Component Environment
  values: F = 96485 C per mole, K_o = 5.4 mM, Ca_o = 1.8 mM, Na_o = 140 mM, Cl_o = 100 mM, FonRT = 0.0374359 per mV, tissue = 1
Component cell
  values: V = -85.7818 mV, l = 0.01 cm, a = 0.0011 cm, stim_offset = 0 ms, stim_period = 1000 ms, stim_duration = 3 ms, stim_amplitude = -15 uA per uF
  vcell = 1000 * pi * a * a * l
  ageo = 2 * pi * a * a + 2 * pi * a * l
  Acap = ageo * 2
  vmyo = vcell * 0.68
  vmito = vcell * 0.26
  vsr = vcell * 0.06
  vnsr = vcell * 0.0552
  vjsr = vcell * 0.0048
  vss = vcell * 0.02
  AF = Acap / F
  past = floor(time / stim_period) * stim_period
  i_Stim = {stim_amplitude if time - past >= stim_offset and time - past <= stim_offset + stim_duration; otherwise 0}
  caiont = ICaL + ICab + IpCa - 2 * INaCa
  naiont = INa + 3 * INaCa + 3 * INaK + INal
  kiont = IKr + IKs + IK1 + IKp - 2 * INaK + Ito + 0.5 * i_Stim
  clont = IClb + Ito2 + 0.5 * i_Stim
  d(V)/dtime = -(naiont + kiont + caiont + clont)
Component INa
  values: H = 0.987318, m = 0.00135654, J = 0.991925
  GNa = {8.25 if tissue = 0; otherwise 4 * 8.25}
  gNa = GNa * m * m * m * H * J
  INa = gNa * (V - ENa)
  ah = {0 if V >= -40; otherwise 0.135 * exp((80 + V) / (-6.8))}
  aj = {0 if V >= -40; otherwise ((-127140) * exp(0.2444 * V) - 3.474e-05 * exp((-0.04391) * V)) * 1 * (V + 37.78) / (1 + exp(0.311 * (V + 79.23)))}
  bh = {1 / (0.13 * (1 + exp((V + 10.66) / (-11.1)))) if V >= -40; otherwise 3.56 * exp(0.079 * V) + 310000 * exp(0.35 * V)}
  bj = {0.3 * exp((-2.535e-07) * V) / (1 + exp((-0.1) * (V + 32))) if V >= -40; otherwise 0.1212 * exp((-0.01052) * V) / (1 + exp((-0.1378) * (V + 40.14)))}
  am = 0.32 * 1 * (V + 47.13) / (1 - exp((-0.1) * (V + 47.13)))
  bm = 0.08 * exp((-V) / 11)
  d(H)/dtime = ah * (1 - H) - bh * H
  d(m)/dtime = am * (1 - m) - bm * m
  d(J)/dtime = aj * (1 - J) - bj * J
Component ICaL
  values: d = 1.64013e-06, dp = 8.98231, f = 0.999962, fca = 0.978366, fca2 = 0.893053, f2 = 0.992235, pca = 0.000243 L per F ms, gacai = 1, gacao = 0.341
  ibarca = pca * driving_term_ghk
  Open_prob = d^dp * f * f2 * fca * fca2
  driving_term_ghk = 4 * (V - 15) * F * FonRT * (gacai * Ca_ss * exp(2 * (V - 15) * FonRT) - gacao * Ca_o) / (exp(2 * (V - 15) * FonRT) - 1)
  ICaL = {Open_prob * ibarca if tissue = 0; otherwise d * f * f2 * fca * fca2 * ibarca}
  dss = 1 / (1 + exp((-(V - 4)) / 6.74))
  taud = 0.59 + 0.8 * exp(0.052 * (V + 13)) / (1 + exp(0.132 * (V + 13)))
  fss = 0.7 / (1 + exp((V + 17.12) / 7)) + 0.3
  f2ss = 0.77 / (1 + exp((V + 17.12) / 7)) + 0.23
  tauf = 1 / (0.2411 * exp(-(0.045 * (V - 9.6914))^2) + 0.0529)
  tauf2 = 1 / (0.0423 * exp(-(0.059 * (V - 18.5726))^2) + 0.0054)
  dpss = 9 - 8 / (1 + exp((-(V + 65)) / 3.4))
  fcass = 0.3 / (1 - ICaL / 0.05) + 0.55 / (1 + Ca_ss / 0.003) + 0.15
  fca2ss = 1 / (1 - ICaL / 0.01)
  taufca = 10 * CaMKactive / (0.15 + CaMKactive) + 1 / (1 + Ca_ss / 0.003) + 0.5
  taufca2 = 300 / (1 + exp((-ICaL - 0.175) / 0.04)) + 125
  d(d)/dtime = (dss - d) / taud
  d(dp)/dtime = (dpss - dp) / 10
  d(f)/dtime = (fss - f) / tauf
  d(f2)/dtime = (f2ss - f2) / tauf2
  d(fca)/dtime = (fcass - fca) / taufca
  d(fca2)/dtime = (fca2ss - fca2) / taufca2
Component IK1
  ak1 = 1.02 / (1 + exp(0.2385 * (V - EK - 59.215)))
  bk1 = (0.49124 * exp(0.08032 * (V - EK + 5.476)) + 1 * exp(0.06175 * (V - EK - 594.31))) / (1 + exp((-0.5143) * (V - EK + 4.753)))
  IK1 = 0.5 * sqrt(K_o / 5.4) * ak1 / (ak1 + bk1) * (V - EK)
Component IKr
  values: gkr_const = 0.0138542 mS per uF, xr = 7.24074e-06
  gkr = gkr_const * sqrt(K_o / 5.4)
  r = 1 / (1 + exp((V + 10) / 15.4))
  IKr = gkr * xr * r * (V - EK)
  xrss = 1 / (1 + exp((-(V + 10.085)) / 4.25))
  tauxr = 1 / (0.0006 * (V - 1.7384) / (1 - exp((-0.136) * (V - 1.7384))) + 0.0003 * (V + 38.3608) / (exp(0.1522 * (V + 38.3608)) - 1))
  d(xr)/dtime = (xrss - xr) / tauxr
Component IKs
  values: xs1 = 0.0198831, xs2 = 0.0198907
  gks = 0.0248975 * (1 + 0.6 / (1 + (3.8e-05 / Ca_i)^1.4))
  xss = 1 / (1 + exp((-(V - 10.5)) / 24.7))
  tauxs = 1 / (7.61e-05 * (V + 44.6) / (1 - exp((-9.97) * (V + 44.6))) + 0.00036 * (V - 0.55) / (exp(0.128 * (V - 0.55)) - 1))
  IKs = gks * xs1 * xs2 * (V - EKs)
  d(xs1)/dtime = (xss - xs1) / tauxs
  d(xs2)/dtime = (xss - xs2) / tauxs / 2
Component Ito
  values: gitodv = 0.19 mS per uF, ydv = 0.0139708, ydv2 = 0.999965, zdv = 0.829206
  rv = exp(V / 300)
  ay = 25 * exp((V - 40) / 25) / (1 + exp((V - 40) / 25))
  by = 25 * exp((-(V + 90)) / 25) / (1 + exp((-(V + 90)) / 25))
  ay2 = 0.03 / (1 + exp((V + 60) / 5))
  by2 = 0.2 * exp((V + 25) / 5) / (1 + exp((V + 25) / 5))
  ay3 = 0.00225 / (1 + exp((V + 60) / 5))
  by3 = 0.1 * exp((V + 25) / 5) / (1 + exp((V + 25) / 5))
  Ito = gitodv * ydv^3 * ydv2 * zdv * rv * (V - EK)
  d(ydv)/dtime = ay * (1 - ydv) - by * ydv
  d(ydv2)/dtime = ay2 * (1 - ydv2) - by2 * ydv2
  d(zdv)/dtime = ay3 * (1 - zdv) - by3 * zdv
Component INaK
  values: kmnai = 10 mM, kmko = 1.5 mM, ibarnak = 0.61875 uA per uF
  sigma = (exp(Na_o / 67.3) - 1) / 7
  fnak = 1 / (1 + 0.1245 * exp((-0.1) * V * FonRT) + 0.0365 * sigma * exp((-V) * FonRT))
  INaK = ibarnak * fnak * 1 / (1 + (kmnai / Na_i)^2) * K_o / (K_o + kmko)
Component INaCa
  values: KmCa = 0.000125 mM, NCXmax = 4.5 uA per uF, ksat = 0.27, eta = 0.35, KmNai = 12.3 mM, KmNao = 87.5 mM, KmCai = 0.0036 mM, KmCao = 1.3 mM
  ca_i_NaCa = 1.5 * Ca_i
  allo = 1 / (1 + (KmCa / ca_i_NaCa)^2)
  num = Na_i^3 * Ca_o * exp(eta * V * FonRT) - Na_o^3 * ca_i_NaCa * exp((eta - 1) * V * FonRT)
  denom1 = 1 + ksat * exp((eta - 1) * V * FonRT)
  denom2 = KmCao * Na_i^3 + KmNao^3 * ca_i_NaCa + KmNai^3 * Ca_o * (1 + ca_i_NaCa / KmCai)
  denom3 = KmCai * Na_o^3 * (1 + (Na_i / KmNai)^3) + Na_i^3 * Ca_o + Na_o^3 * ca_i_NaCa
  INaCa = NCXmax * allo * num / (denom1 * (denom2 + denom3))
Component IKp
  IKp = 0.00276 * (V - EK) / (1 + exp((7.488 - V) / 5.98))
Component IpCa
  values: ibarpca = 0.0575 uA per uF, kmpca = 0.0005 mM
  IpCa = ibarpca * Ca_i / (kmpca + Ca_i)
Component ICab
  ICab = 1.99508e-07 * 4 * V * F * FonRT * (Ca_i * exp(2 * V * FonRT) - 0.341 * Ca_o) / (exp(2 * V * FonRT) - 1)
Component Ito2
  values: PCl = 4e-07 L per F ms, AA = 0.000816605, Kmto2 = 0.1502 mM
  Ito2_max = PCl * V * F * FonRT * (Cl_i - Cl_o * exp(V * FonRT)) / (1 - exp(V * FonRT))
  AAss = 1 / (1 + Kmto2 / Ca_ss)
  Ito2 = Ito2_max * AA
  d(AA)/dtime = (AAss - AA) / 1
Component IClb
  values: GClb = 0.000225 mS per uF
  IClb = GClb * (V - ECl)
Component INal
  values: GNaL = 0.0065 mS per uF, mL = 0.00135654, hL = 0.261307
  INal = GNaL * mL^3 * hL * (V - ENa)
  amL = 0.32 * 1 * (V + 47.13) / (1 - exp((-0.1) * (V + 47.13)))
  bmL = 0.08 * exp((-V) / 11)
  hLss = 1 / (1 + exp((V + 91) / 6.1))
  d(mL)/dtime = amL * (1 - mL) - bmL * mL
  d(hL)/dtime = (hLss - hL) / 600
Component reversal_potentials
  values: prnak = 0.01833
  ENa = ln(Na_o / Na_i) / FonRT
  EK = ln(K_o / K_i) / FonRT
  EKs = ln((K_o + prnak * Na_o) / (K_i + prnak * Na_i)) / FonRT
  ECl = (-ln(Cl_o / Cl_i)) / FonRT
Component Irel
  values: dtau_rel_max = 10 ms, CaMK0 = 0.05, Km = 0.0015 mM, KmCaMK = 0.15, CaMKtrap = 0.0211237, ro = 0, ri = 0.862667
  CaMKbound = CaMK0 * (1 - CaMKtrap) / (1 + Km / Ca_ss)
  CaMKactive = CaMKbound + CaMKtrap
  Grel = 3000 * vg
  vg = {1 / (1 + exp((ibarca + 13) / 5)) if tissue = 0; otherwise 1}
  cafac = 1 / (1 + exp((ICaL + 0.05) / 0.015))
  dro_inf = Ca_jsr^1.9 / (Ca_jsr^1.9 + (49.28 * Ca_ss / (Ca_ss + 0.0028))^1.9)
  dtau_rel = dtau_rel_max * CaMKactive / (KmCaMK + CaMKactive)
  ross = dro_inf / ((1 / ICaL)^2 + 1)
  riss = 1 / (1 + exp((Ca_ss - 0.0004 + 0.002 * cafac) / 2.5e-05))
  tauri = 3 + dtau_rel + (350 - dtau_rel) / (1 + exp((Ca_ss - 0.003 + 0.003 * cafac) / 0.0002))
  irelcicr = Grel * ro * ri * (Ca_jsr - Ca_ss)
  d(ro)/dtime = (ross - ro) / 3
  d(ri)/dtime = (riss - ri) / tauri
  d(CaMKtrap)/dtime = 0.05 * CaMKactive * (CaMKactive - CaMKtrap) - 0.00068 * CaMKtrap
Component Iup_Ileak
  values: dKmPLBmax = 0.00017 mM, dJupmax = 0.75, iupmax = 0.004375 mM per ms, Kmup = 0.00092 mM, nsrmax = 15 mM
  dKmPLB = dKmPLBmax * CaMKactive / (KmCaMK + CaMKactive)
  dJup = dJupmax * CaMKactive / (KmCaMK + CaMKactive)
  iup = (dJup + 1) * iupmax * Ca_i / (Ca_i + Kmup - dKmPLB)
  ileak = iupmax * Ca_nsr / nsrmax
Component Idiff_Itr
  idiff = (Ca_ss - Ca_i) / 0.2
  itr = (Ca_nsr - Ca_jsr) / 120
Component Na
  values: Na_i = 12.9724 mM, CTNaClmax = 9.8443e-06 mM per ms
  CTNaCl = CTNaClmax * (ENa - ECl)^4 / ((ENa - ECl)^4 + 87.8251^4)
  d(Na_i)/dtime = (-naiont) * AF / vmyo + CTNaCl
Component K
  values: K_i = 135.47 mM, CTKClmax = 7.0756e-06 mM per ms
  CTKCl = CTKClmax * (EK - ECl) / (EK - ECl + 87.8251)
  d(K_i)/dtime = (-kiont) * AF / vmyo + CTKCl
Component Cl
  values: Cl_i = 15.5921 mM
  d(Cl_i)/dtime = clont * AF / vmyo + CTNaCl + CTKCl
Component Ca
  values: Ca_i = 0.000121317 mM, Ca_jsr = 1.73758 mM, Ca_nsr = 1.83282 mM, Ca_ss = 0.000122713 mM, kmt = 0.0005 mM, kmc = 0.00238 mM, tbar = 0.07 mM, cbar = 0.05 mM, kmcsqn = 0.8 mM, csqnbar = 10 mM, BSRmax = 0.047 mM, KmBSR = 0.00087 mM, BSLmax = 1.124 mM, KmBSL = 0.0087 mM
  d(Ca_i)/dtime = bmyo * ((-(ICab + IpCa - 2 * INaCa)) * AF / (vmyo * 2) + (ileak - iup) * vnsr / vmyo + idiff * vss / vmyo)
  d(Ca_ss)/dtime = bss * ((-ICaL) * AF / (vss * 2) + irelcicr * vjsr / vss - idiff)
  d(Ca_nsr)/dtime = iup - itr * vjsr / vnsr - ileak
  d(Ca_jsr)/dtime = bcsqn * (itr - irelcicr)
  bcsqn = 1 / (1 + kmcsqn * csqnbar / (Ca_jsr + kmcsqn)^2)
  bmyo = 1 / (1 + cbar * kmc / (Ca_i + kmc)^2 + kmt * tbar / (Ca_i + kmt)^2)
  bss = 1 / (1 + BSRmax * KmBSR / (KmBSR + Ca_ss)^2 + BSLmax * KmBSL / (KmBSL + Ca_ss)^2)

This is Model Status (CellML model, repository CardiacModelling/ical-model-review).

Publication: PMID 15505083

This CellML version of the model has been checked in COR and OpenCell. A stimulus protocol has been added to allow the model to simulate action potentials for 5 seconds. The units are consistent and the model runs to recreate the published results. The parameter 'tissue' has been added to switch between the original (default value 0) and 'tissue' (any other value, for example 1) models.
ABSTRACT: BACKGROUND: Computational biology is a powerful tool for elucidating arrhythmogenic mechanisms at the cellular level, where complex interactions between ionic processes determine behavior. A novel theoretical model of the canine ventricular epicardial action potential and calcium cycling was developed and used to investigate ionic mechanisms underlying Ca2+ transient (CaT) and action potential duration (APD) rate dependence. METHODS AND RESULTS: The Ca2+/calmodulin-dependent protein kinase (CaMKII) regulatory pathway was integrated into the model, which included a novel Ca2+-release formulation, Ca2+ subspace, dynamic chloride handling, and formulations for major ion currents based on canine ventricular data. Decreasing pacing cycle length from 8000 to 300 ms shortened APD primarily because of I(Ca(L)) reduction, with additional contributions from I(to1), I(NaK), and late I(Na). CaT amplitude increased as cycle length decreased from 8000 to 500 ms. This positive rate-dependent property depended on CaMKII activity. CONCLUSIONS: CaMKII is an important determinant of the rate dependence of CaT but not of APD, which depends on ion-channel kinetics. The model of CaMKII regulation may serve as a paradigm for modeling effects of other regulatory pathways on cell function.
The original paper reference is cited below:
Rate dependence and regulation of action potential and calcium transient in a canine cardiac ventricular cell model, Thomas J. Hund and Yoram Rudy, 2004, Circulation, 110, 3168-3174. PubMed ID: 15505083